sodium arsenite
Chlorocebus aethiops, Comparative Toxicogenomics Database, MeSH C017947

Effects on cell and tissue processes:
- sodium arsenite affects cellular response to stress, in Kidney, Cell Line (PMID 22829599)
- [sodium arsenite promotes the reaction [TARDBP protein binds to TARDBP protein]] which results in increased cytoplasmic stress granule, in COS Cells (PMID 30157956)
- [sodium arsenite results in increased positive regulation of stress granule assembly] which results in increased cytoplasmic stress granule, in COS Cells (PMID 30157956)
- veliparib inhibits the reaction [[sodium arsenite promotes the reaction [TARDBP protein binds to TARDBP protein]] which results in increased cytoplasmic stress granule], in COS Cells (PMID 30157956)
- veliparib inhibits the reaction [[sodium arsenite results in increased positive regulation of stress granule assembly] which results in increased cytoplasmic stress granule], in COS Cells (PMID 30157956)
- sodium arsenite affects stress granule assembly, in Kidney, Cell Line (PMID 22829599)
